Organism: Vibrio parahaemolyticus RIMD 2210633
Source: RegPrecise 3
Regulator type: Transcription factor
Regulation mode: repressor
Size: 8 genes in 3 operons
Method: comparative genomics reconstruction; positions are relative to the first gene's start codon

Regulated operons:
Operon trpE-trpD_a-trpD_b-trpC-trpB-trpA
  Site: CGCACTAGTTAACTAGTACG at -352 (score 6.5)
  trpE (VP1956): Anthranilate synthase, aminase component (EC 4.1.3.27)
  trpD_a (VP1957): Anthranilate synthase, amidotransferase component (EC 4.1.3.27)
  trpD_b (VP1958): Anthranilate phosphoribosyltransferase (EC 2.4.2.18)
  trpC (VP1959): Indole-3-glycerol phosphate synthase (EC 4.1.1.48) / Phosphoribosylanthranilate isomerase (EC 5.3.1.24)
  trpB (VP1960): Tryptophan synthase beta chain (EC 4.2.1.20)
  trpA (VP1961): Tryptophan synthase alpha chain (EC 4.2.1.20)
Operon trpB2
  Site: CGTACTATTTAACTAGTTCA at -116 (score 6.1)
  trpB2 (VPA0585): Tryptophan synthase beta chain like (EC 4.2.1.20)
Operon COG0733
  Site: TGTACTAGTTAGCTAGTTCA at -41 (score 6.3)
  COG0733 (VP2337): Predicted tryptophan transporter, SNF family

Regulon: TrpR regulon
Biological process: Tryptophan biosynthesis
Effector: Tryptophan
Regulator family: TrpR
Regulator locus tag: VP0553
Regulog: TrpR - Vibrionales
